(R)-pantothenate biosynthesis in Xylella fastidiosa (strain M23)

Class: Cofactor biosynthesis

Sub-pathway: (R)-pantoate from 3-methyl-2-oxobutanoate
Step 1 of 2: 3-methyl-2-oxobutanoate hydroxymethyltransferase, gene panB (XfasM23_0173), UniProt B2I720, EC 2.1.2.11
  (6R)-5,10-methylene-5,6,7,8-tetrahydrofolate + 3-methyl-2-oxobutanoate + H2O = 2-dehydropantoate + (6S)-5,6,7,8-tetrahydrofolate [RHEA:11824]
  Cofactors: Mg(2+)
  Location: Cytoplasm
  Evidence for the pathway: by sequence model

Sub-pathway: (R)-pantothenate from (R)-pantoate and beta-alanine
Step 1 of 1: Pantothenate synthetase, gene panC (XfasM23_0174), UniProt B2I721, EC 6.3.2.1
  (R)-pantoate + beta-alanine + ATP = (R)-pantothenate + AMP + diphosphate + H(+) [RHEA:10912]
  Location: Cytoplasm
  Evidence for the pathway: by sequence model
